5-Methylcytosine (part 1 of 2)
Homo sapiens, Comparative Toxicogenomics Database, MeSH D044503

Interactions in context:
- [hydroquinone affects the methylation of GCLC promoter] which results in decreased abundance of 5-Methylcytosine (PMID 23940045)
- [hydroquinone affects the methylation of SFN promoter] which results in decreased abundance of 5-Methylcytosine (PMID 23940045)
- [Pesticides results in increased methylation of WRAP53 gene] which results in increased abundance of 5-Methylcytosine (PMID 31243981)

Effects on cell and tissue processes:
- Acetylcysteine inhibits the reaction [[Particulate Matter results in decreased C-5 methylation of cytosine] which results in decreased abundance of 5-Methylcytosine], in Neural Stem Cells, Cell Line, Tumor (PMID 27624276)
- Glutathione inhibits the reaction [[Particulate Matter results in decreased C-5 methylation of cytosine] which results in decreased abundance of 5-Methylcytosine], in Neural Stem Cells, Cell Line, Tumor (PMID 27624276)
- [Hydrogen Peroxide results in decreased C-5 methylation of cytosine] which results in decreased abundance of 5-Methylcytosine, in Neural Stem Cells, Cell Line, Tumor (PMID 27624276)
- [Particulate Matter results in decreased C-5 methylation of cytosine] which results in decreased abundance of 5-Methylcytosine, in Neural Stem Cells, Cell Line, Tumor (PMID 27624276)
- S-Adenosylmethionine inhibits the reaction [[Particulate Matter results in decreased C-5 methylation of cytosine] which results in decreased abundance of 5-Methylcytosine], in Neural Stem Cells, Cell Line, Tumor (PMID 27624276)
- [perfluorooctanoic acid affects cytosine metabolic process] which results in decreased abundance of 5-Methylcytosine, in Neurons, Cell Line, Tumor (PMID 34029635)
- [Antigens, Dermatophagoides affects DNA methylation on cytosine] which affects the abundance of 5-Methylcytosine, in Bronchi, Epithelial Cells, Cell Line (PMID 30090644)
- [Hydrogen Peroxide affects DNA methylation on cytosine] which results in decreased abundance of 5-Methylcytosine, in Stomach, Epithelial Cells, Cell Line (PMID 37121742)
- [hydroquinone affects DNA methylation on cytosine] which results in decreased abundance of 5-Methylcytosine, in HEK293 Cells (PMID 23940045)
- [tert-Butylhydroperoxide results in increased DNA methylation on cytosine] which results in increased abundance of 5-Methylcytosine, in Hep G2 Cells (PMID 27509014)
- [Vehicle Emissions affects DNA methylation on cytosine] which affects the abundance of 5-Methylcytosine, in Bronchi, Epithelial Cells, Cell Line (PMID 30090644)
- [Benzo(a)pyrene affects DNA methylation on cytosine within a CG sequence] which results in decreased abundance of 5-Methylcytosine, in Lung, Epithelial Cells, Cell Line (PMID 27901495)
- [sodium arsenite results in increased DNA modification] which affects the hydroxylation of 5-Methylcytosine, in Bronchi, Epithelial Cells, Cell Line, Transformed (PMID 29175454)
- [[sodium arsenite results in increased DNA modification] which affects the hydroxylation of 5-Methylcytosine] which affects the metabolism of ACTN1 gene, in Bronchi, Epithelial Cells, Cell Line, Transformed (PMID 29175454)
- [[sodium arsenite results in increased DNA modification] which affects the hydroxylation of 5-Methylcytosine] which affects the metabolism of ACTN4 gene, in Bronchi, Epithelial Cells, Cell Line, Transformed (PMID 29175454)
- [[sodium arsenite results in increased DNA modification] which affects the hydroxylation of 5-Methylcytosine] which affects the metabolism of ADCY3 gene, in Bronchi, Epithelial Cells, Cell Line, Transformed (PMID 29175454)
- [[sodium arsenite results in increased DNA modification] which affects the hydroxylation of 5-Methylcytosine] which affects the metabolism of ADCY7 gene, in Bronchi, Epithelial Cells, Cell Line, Transformed (PMID 29175454)
- [[sodium arsenite results in increased DNA modification] which affects the hydroxylation of 5-Methylcytosine] which affects the metabolism of ADCY9 gene, in Bronchi, Epithelial Cells, Cell Line, Transformed (PMID 29175454)
- [[sodium arsenite results in increased DNA modification] which affects the hydroxylation of 5-Methylcytosine] which affects the metabolism of AKT2 gene, in Bronchi, Epithelial Cells, Cell Line, Transformed (PMID 29175454)
- [[sodium arsenite results in increased DNA modification] which affects the hydroxylation of 5-Methylcytosine] which affects the metabolism of ARHGAP35 gene, in Bronchi, Epithelial Cells, Cell Line, Transformed (PMID 29175454)
- [[sodium arsenite results in increased DNA modification] which affects the hydroxylation of 5-Methylcytosine] which affects the metabolism of ARHGAP5 gene, in Bronchi, Epithelial Cells, Cell Line, Transformed (PMID 29175454)
- [[sodium arsenite results in increased DNA modification] which affects the hydroxylation of 5-Methylcytosine] which affects the metabolism of BAIAP2 gene, in Bronchi, Epithelial Cells, Cell Line, Transformed (PMID 29175454)
- [[sodium arsenite results in increased DNA modification] which affects the hydroxylation of 5-Methylcytosine] which affects the metabolism of CASK gene, in Bronchi, Epithelial Cells, Cell Line, Transformed (PMID 29175454)
- [[sodium arsenite results in increased DNA modification] which affects the hydroxylation of 5-Methylcytosine] which affects the metabolism of COL1A1 gene, in Bronchi, Epithelial Cells, Cell Line, Transformed (PMID 29175454)
- [[sodium arsenite results in increased DNA modification] which affects the hydroxylation of 5-Methylcytosine] which affects the metabolism of COL4A1 gene, in Bronchi, Epithelial Cells, Cell Line, Transformed (PMID 29175454)
- [[sodium arsenite results in increased DNA modification] which affects the hydroxylation of 5-Methylcytosine] which affects the metabolism of COL4A2 gene, in Bronchi, Epithelial Cells, Cell Line, Transformed (PMID 29175454)
- [[sodium arsenite results in increased DNA modification] which affects the hydroxylation of 5-Methylcytosine] which affects the metabolism of COL6A1 gene, in Bronchi, Epithelial Cells, Cell Line, Transformed (PMID 29175454)
- [[sodium arsenite results in increased DNA modification] which affects the hydroxylation of 5-Methylcytosine] which affects the metabolism of CREBBP gene, in Bronchi, Epithelial Cells, Cell Line, Transformed (PMID 29175454)
- [[sodium arsenite results in increased DNA modification] which affects the hydroxylation of 5-Methylcytosine] which affects the metabolism of CSNK1D gene, in Bronchi, Epithelial Cells, Cell Line, Transformed (PMID 29175454)
- [[sodium arsenite results in increased DNA modification] which affects the hydroxylation of 5-Methylcytosine] which affects the metabolism of CTNND1 gene, in Bronchi, Epithelial Cells, Cell Line, Transformed (PMID 29175454)
- [[sodium arsenite results in increased DNA modification] which affects the hydroxylation of 5-Methylcytosine] which affects the metabolism of DOCK1 gene, in Bronchi, Epithelial Cells, Cell Line, Transformed (PMID 29175454)
- [[sodium arsenite results in increased DNA modification] which affects the hydroxylation of 5-Methylcytosine] which affects the metabolism of EGFR gene, in Bronchi, Epithelial Cells, Cell Line, Transformed (PMID 29175454)
- [[sodium arsenite results in increased DNA modification] which affects the hydroxylation of 5-Methylcytosine] which affects the metabolism of FARP2 gene, in Bronchi, Epithelial Cells, Cell Line, Transformed (PMID 29175454)
- [[sodium arsenite results in increased DNA modification] which affects the hydroxylation of 5-Methylcytosine] which affects the metabolism of FGFR1 gene, in Bronchi, Epithelial Cells, Cell Line, Transformed (PMID 29175454)
- [[sodium arsenite results in increased DNA modification] which affects the hydroxylation of 5-Methylcytosine] which affects the metabolism of FLNA gene, in Bronchi, Epithelial Cells, Cell Line, Transformed (PMID 29175454)
- [[sodium arsenite results in increased DNA modification] which affects the hydroxylation of 5-Methylcytosine] which affects the metabolism of FLNB gene, in Bronchi, Epithelial Cells, Cell Line, Transformed (PMID 29175454)
- [[sodium arsenite results in increased DNA modification] which affects the hydroxylation of 5-Methylcytosine] which affects the metabolism of FLNC gene, in Bronchi, Epithelial Cells, Cell Line, Transformed (PMID 29175454)
- [[sodium arsenite results in increased DNA modification] which affects the hydroxylation of 5-Methylcytosine] which affects the metabolism of GNA11 gene, in Bronchi, Epithelial Cells, Cell Line, Transformed (PMID 29175454)
- [[sodium arsenite results in increased DNA modification] which affects the hydroxylation of 5-Methylcytosine] which affects the metabolism of GNAQ gene, in Bronchi, Epithelial Cells, Cell Line, Transformed (PMID 29175454)
- [[sodium arsenite results in increased DNA modification] which affects the hydroxylation of 5-Methylcytosine] which affects the metabolism of IGF1R gene, in Bronchi, Epithelial Cells, Cell Line, Transformed (PMID 29175454)
- [[sodium arsenite results in increased DNA modification] which affects the hydroxylation of 5-Methylcytosine] which affects the metabolism of ITGA3 gene, in Bronchi, Epithelial Cells, Cell Line, Transformed (PMID 29175454)
- [[sodium arsenite results in increased DNA modification] which affects the hydroxylation of 5-Methylcytosine] which affects the metabolism of ITGAV gene, in Bronchi, Epithelial Cells, Cell Line, Transformed (PMID 29175454)
- [[sodium arsenite results in increased DNA modification] which affects the hydroxylation of 5-Methylcytosine] which affects the metabolism of ITGB3 gene, in Bronchi, Epithelial Cells, Cell Line, Transformed (PMID 29175454)
- [[sodium arsenite results in increased DNA modification] which affects the hydroxylation of 5-Methylcytosine] which affects the metabolism of ITGB5 gene, in Bronchi, Epithelial Cells, Cell Line, Transformed (PMID 29175454)
- [[sodium arsenite results in increased DNA modification] which affects the hydroxylation of 5-Methylcytosine] which affects the metabolism of ITPR1 gene, in Bronchi, Epithelial Cells, Cell Line, Transformed (PMID 29175454)
- [[sodium arsenite results in increased DNA modification] which affects the hydroxylation of 5-Methylcytosine] which affects the metabolism of ITPR2 gene, in Bronchi, Epithelial Cells, Cell Line, Transformed (PMID 29175454)
- [[sodium arsenite results in increased DNA modification] which affects the hydroxylation of 5-Methylcytosine] which affects the metabolism of ITPR3 gene, in Bronchi, Epithelial Cells, Cell Line, Transformed (PMID 29175454)
- [[sodium arsenite results in increased DNA modification] which affects the hydroxylation of 5-Methylcytosine] which affects the metabolism of LAMB2 gene, in Bronchi, Epithelial Cells, Cell Line, Transformed (PMID 29175454)
- [[sodium arsenite results in increased DNA modification] which affects the hydroxylation of 5-Methylcytosine] which affects the metabolism of LAMB3 gene, in Bronchi, Epithelial Cells, Cell Line, Transformed (PMID 29175454)
- [[sodium arsenite results in increased DNA modification] which affects the hydroxylation of 5-Methylcytosine] which affects the metabolism of LAMC1 gene, in Bronchi, Epithelial Cells, Cell Line, Transformed (PMID 29175454)
- [[sodium arsenite results in increased DNA modification] which affects the hydroxylation of 5-Methylcytosine] which affects the metabolism of MAP2K2 gene, in Bronchi, Epithelial Cells, Cell Line, Transformed (PMID 29175454)
- [[sodium arsenite results in increased DNA modification] which affects the hydroxylation of 5-Methylcytosine] which affects the metabolism of PAK4 gene, in Bronchi, Epithelial Cells, Cell Line, Transformed (PMID 29175454)
- [[sodium arsenite results in increased DNA modification] which affects the hydroxylation of 5-Methylcytosine] which affects the metabolism of PDGFRB gene, in Bronchi, Epithelial Cells, Cell Line, Transformed (PMID 29175454)
- [[sodium arsenite results in increased DNA modification] which affects the hydroxylation of 5-Methylcytosine] which affects the metabolism of PDPK1 gene, in Bronchi, Epithelial Cells, Cell Line, Transformed (PMID 29175454)
- [[sodium arsenite results in increased DNA modification] which affects the hydroxylation of 5-Methylcytosine] which affects the metabolism of PIK3CD gene, in Bronchi, Epithelial Cells, Cell Line, Transformed (PMID 29175454)
- [[sodium arsenite results in increased DNA modification] which affects the hydroxylation of 5-Methylcytosine] which affects the metabolism of PIK3R3 gene, in Bronchi, Epithelial Cells, Cell Line, Transformed (PMID 29175454)
- [[sodium arsenite results in increased DNA modification] which affects the hydroxylation of 5-Methylcytosine] which affects the metabolism of PIP5K1C gene, in Bronchi, Epithelial Cells, Cell Line, Transformed (PMID 29175454)
- [[sodium arsenite results in increased DNA modification] which affects the hydroxylation of 5-Methylcytosine] which affects the metabolism of PLCB3 gene, in Bronchi, Epithelial Cells, Cell Line, Transformed (PMID 29175454)
- [[sodium arsenite results in increased DNA modification] which affects the hydroxylation of 5-Methylcytosine] which affects the metabolism of PRKCA gene, in Bronchi, Epithelial Cells, Cell Line, Transformed (PMID 29175454)
- [[sodium arsenite results in increased DNA modification] which affects the hydroxylation of 5-Methylcytosine] which affects the metabolism of PTK2 gene, in Bronchi, Epithelial Cells, Cell Line, Transformed (PMID 29175454)
- [[sodium arsenite results in increased DNA modification] which affects the hydroxylation of 5-Methylcytosine] which affects the metabolism of PTPN1 gene, in Bronchi, Epithelial Cells, Cell Line, Transformed (PMID 29175454)
- [[sodium arsenite results in increased DNA modification] which affects the hydroxylation of 5-Methylcytosine] which affects the metabolism of PTPRF gene, in Bronchi, Epithelial Cells, Cell Line, Transformed (PMID 29175454)
- [[sodium arsenite results in increased DNA modification] which affects the hydroxylation of 5-Methylcytosine] which affects the metabolism of PXN gene, in Bronchi, Epithelial Cells, Cell Line, Transformed (PMID 29175454)
- [[sodium arsenite results in increased DNA modification] which affects the hydroxylation of 5-Methylcytosine] which affects the metabolism of RAF1 gene, in Bronchi, Epithelial Cells, Cell Line, Transformed (PMID 29175454)
- [[sodium arsenite results in increased DNA modification] which affects the hydroxylation of 5-Methylcytosine] which affects the metabolism of SOS2 gene, in Bronchi, Epithelial Cells, Cell Line, Transformed (PMID 29175454)
- [[sodium arsenite results in increased DNA modification] which affects the hydroxylation of 5-Methylcytosine] which affects the metabolism of SRC gene, in Bronchi, Epithelial Cells, Cell Line, Transformed (PMID 29175454)
- [[sodium arsenite results in increased DNA modification] which affects the hydroxylation of 5-Methylcytosine] which affects the metabolism of THBS2 gene, in Bronchi, Epithelial Cells, Cell Line, Transformed (PMID 29175454)
- [[sodium arsenite results in increased DNA modification] which affects the hydroxylation of 5-Methylcytosine] which affects the metabolism of TLN2 gene, in Bronchi, Epithelial Cells, Cell Line, Transformed (PMID 29175454)
- [[sodium arsenite results in increased DNA modification] which affects the hydroxylation of 5-Methylcytosine] which affects the metabolism of TNC gene, in Bronchi, Epithelial Cells, Cell Line, Transformed (PMID 29175454)
- [[sodium arsenite results in increased DNA modification] which affects the hydroxylation of 5-Methylcytosine] which affects the metabolism of VASP gene, in Bronchi, Epithelial Cells, Cell Line, Transformed (PMID 29175454)
- [[sodium arsenite results in increased DNA modification] which affects the hydroxylation of 5-Methylcytosine] which affects the metabolism of VAV2 gene, in Bronchi, Epithelial Cells, Cell Line, Transformed (PMID 29175454)
- [[sodium arsenite results in increased DNA modification] which affects the hydroxylation of 5-Methylcytosine] which affects the metabolism of VCL gene, in Bronchi, Epithelial Cells, Cell Line, Transformed (PMID 29175454)
- [[sodium arsenite results in increased DNA modification] which affects the hydroxylation of 5-Methylcytosine] which affects the metabolism of WASF3 gene, in Bronchi, Epithelial Cells, Cell Line, Transformed (PMID 29175454)
- [sodium arsenite results in increased DNA modification] which results in decreased hydroxylation of 5-Methylcytosine, in Bronchi, Epithelial Cells, Cell Line, Transformed (PMID 29175454)
- [[sodium arsenite results in increased DNA modification] which results in decreased hydroxylation of 5-Methylcytosine] which results in decreased expression of ADAR mRNA, in Bronchi, Epithelial Cells, Cell Line, Transformed (PMID 29175454)
- [[sodium arsenite results in increased DNA modification] which results in decreased hydroxylation of 5-Methylcytosine] which results in decreased expression of DNMT3B mRNA, in Bronchi, Epithelial Cells, Cell Line, Transformed (PMID 29175454)
- [[sodium arsenite results in increased DNA modification] which results in decreased hydroxylation of 5-Methylcytosine] which results in decreased expression of ETS2 mRNA, in Bronchi, Epithelial Cells, Cell Line, Transformed (PMID 29175454)
- [[sodium arsenite results in increased DNA modification] which results in decreased hydroxylation of 5-Methylcytosine] which results in decreased expression of GNAI2 mRNA, in Bronchi, Epithelial Cells, Cell Line, Transformed (PMID 29175454)
- [[sodium arsenite results in increased DNA modification] which results in decreased hydroxylation of 5-Methylcytosine] which results in decreased expression of OLFM1 mRNA, in Bronchi, Epithelial Cells, Cell Line, Transformed (PMID 29175454)
- [[sodium arsenite results in increased DNA modification] which results in decreased hydroxylation of 5-Methylcytosine] which results in decreased expression of PRKACA mRNA, in Bronchi, Epithelial Cells, Cell Line, Transformed (PMID 29175454)
- [[sodium arsenite results in increased DNA modification] which results in decreased hydroxylation of 5-Methylcytosine] which results in decreased expression of PTPN1 mRNA, in Bronchi, Epithelial Cells, Cell Line, Transformed (PMID 29175454)
- [[sodium arsenite results in increased DNA modification] which results in decreased hydroxylation of 5-Methylcytosine] which results in decreased expression of TUBB mRNA, in Bronchi, Epithelial Cells, Cell Line, Transformed (PMID 29175454)
- [[sodium arsenite results in increased DNA modification] which results in decreased hydroxylation of 5-Methylcytosine] which results in decreased metabolism of ADAR promoter, in Bronchi, Epithelial Cells, Cell Line, Transformed (PMID 29175454)
- [[sodium arsenite results in increased DNA modification] which results in decreased hydroxylation of 5-Methylcytosine] which results in decreased metabolism of CDC42 gene, in Bronchi, Epithelial Cells, Cell Line, Transformed (PMID 29175454)
- [[sodium arsenite results in increased DNA modification] which results in decreased hydroxylation of 5-Methylcytosine] which results in decreased metabolism of CLD14 gene, in Bronchi, Epithelial Cells, Cell Line, Transformed (PMID 29175454)
- [[sodium arsenite results in increased DNA modification] which results in decreased hydroxylation of 5-Methylcytosine] which results in decreased metabolism of CRKL gene, in Bronchi, Epithelial Cells, Cell Line, Transformed (PMID 29175454)
- [[sodium arsenite results in increased DNA modification] which results in decreased hydroxylation of 5-Methylcytosine] which results in decreased metabolism of DNMT3B promoter, in Bronchi, Epithelial Cells, Cell Line, Transformed (PMID 29175454)
- [[sodium arsenite results in increased DNA modification] which results in decreased hydroxylation of 5-Methylcytosine] which results in decreased metabolism of ETS2 promoter, in Bronchi, Epithelial Cells, Cell Line, Transformed (PMID 29175454)
- [[sodium arsenite results in increased DNA modification] which results in decreased hydroxylation of 5-Methylcytosine] which results in decreased metabolism of GNAI2 promoter, in Bronchi, Epithelial Cells, Cell Line, Transformed (PMID 29175454)
- [[sodium arsenite results in increased DNA modification] which results in decreased hydroxylation of 5-Methylcytosine] which results in decreased metabolism of GNAS gene, in Bronchi, Epithelial Cells, Cell Line, Transformed (PMID 29175454)
- [[sodium arsenite results in increased DNA modification] which results in decreased hydroxylation of 5-Methylcytosine] which results in decreased metabolism of ITGA5 gene, in Bronchi, Epithelial Cells, Cell Line, Transformed (PMID 29175454)
